Fermentation Process Optimization of Strawberry Wine Using the 2-Phenylethanol Tolerant Saccharomyces cerevisiae AFRC01 and Comparative Genomic Analysis
Fermentation Process Optimization of Strawberry Wine Using the 2-Phenylethanol Tolerant Saccharomyces cerevisiae AFRC01 and Comparative Genomic Analysis. Dan Liu, et al. Foods. 2025 Sep;14(17). PMC12427807, F7

Metabolic pathway analysis of 2-Phenylethanol production in mutant yeast strain AFRC01: (A) mutation sites of relevant genes in the 2-Phenylethanol metabolic pathway; (B) diagram of 2-Phenylethanol synthesis pathway, where the red font represents the position of mutant genes in the pathway related to the synthesis of 2-Phenylethanol

Text mining of the figure suggests these Homo sapiens genes: GC, GPI, G6PD, PGLS, GAPDH, PGD, GAA, RPE, GOT2
